Compound: Carfentrazone
KEGG compound C11493

[Properties]
Formula: C13H10Cl2F3N3O3
Exact mass: 383.0051
Mol weight: 384.13

[Cross-references]
CAS: 128621-72-7
PubChem: 13663
ChEBI: 3415
NIKKAJI: J1.457.248A
